Pathway figure: Potential mechanisms for KSHV manipulating IL-1 signaling pathway
Paper: Role of Interleukin-1 Family Members and Signaling Pathways in KSHV Pathogenesis. Lindsey Barrett, et al. Front Cell Infect Microbiol. 2020;10:587929. PMC7662392, F2
Text mining of the figure suggests these Homo sapiens genes: IL33, IL36A, IL36B, IL1RAP, IL18RAP, MYD88, IRAK2, IRAK1, IRAK4, IL1R1, IL18R1, IL33R

Caption: Schematic diagram of potential mechanisms for KSHV manipulating IL-1 signaling pathway. The brown and green rectangles represent viral and host genes, respectively. The arrows and bars represent the activation and inhibition, respectively. Notably, the mechanisms of KSHV regulation of IL-33 and IL-36 signaling remain mostly unknown.
